A human gene variant entry

[Variations]
mutations; OmimVar: 600085

[Networks]
TCR/BCR signaling (nt06537)

[Diseases]
Disorders of adaptive immunity (H02526)

The variant described above: SYK mutation
KEGG variant 6850v1, Homo sapiens
Type: Gain of function
Gene: SYK  tyrosine-protein kinase SYK isoform Syk(L)

[References]
Wang L et al. Gain-of-function variants in SYK cause immune dysregulation and systemic inflammation in humans and mice. Nat Genet 53:500-510 (2021) doi:10.1038/s41588-021-00803-4
